CLK2 (CDC-like kinase 2)
Signalling relations curated in SPIKE. Organism: Homo sapiens.

Downstream: CLK2 activates (+) ATR by physical interaction [Rendtlew Danielsen 2009, PMID 19097996]
Interacts with: PTPN1 [PMID 10480872]; CLK3 (IP) [PMID 16189514]; FANCM-FAAP24 [PMID 18995830, 20064461]; ATR [PMID 19097996]; YWHAG (Y2H) [PMID 15324660, 17145710]